Isl2 (MGI:MGI:109156)
GO-CAM causal activity model. Organism: Mus musculus.

Annotated activities:
- Isl2 acts causally upstream of or within spinal cord motor neuron cell fate specification (occurs in future spinal cord) [genetic interaction: PMID 19666821]
- Isl2 acts causally upstream of or within retinal ganglion cell axon guidance (occurs in lateral geniculate nucleus; occurs in retinal ganglion cell) [mutant phenotype: PMID 15537545]
- Isl2 acts causally upstream of or within neuron fate commitment (results in commitment to motor neuron) [genetic interaction: PMID 14766174]
- Isl2 acts causally upstream of or within visceral motor neuron differentiation (occurs in spinal cord; results in acquisition of features of motor neuron) [mutant phenotype: PMID 14766174]
- Isl2 acts causally upstream of or within negative regulation of neuron differentiation (occurs in spinal cord) [genetic interaction: PMID 14766174]
Other statements:
- Isl2 (located in nucleus) [direct assay: PMID 25433207]